Automatic matches of the figure's words to Homo sapiens gene names (unchecked): STAT3, PRL, ERBB4, NRAS
Automatic matches of the figure's words to Mus musculus gene names (unchecked): Stat3, Prl, Erbb4, Nras

Caption: Multiple mechanisms lead to the development of PPCM in mice. Changes in the PGC1α or STAT3 expression lead to aberrant activation of MnSOD and lead to inadequate antioxidant activity in cardiomyocytes (red cell). Increased levels of ROS lead to increased cathepsin D (CD) production. When cathepsin D is secreted into the blood and interacts with prolactin (PRL) that is secreted by the pituitary gland during pregnancy, it cleaves PRL to form 16 kDa prolactin. This truncated form of prolactin can activate the NF-κB pathway in endothelial cells (blue cell) and ultimately induces transcription of microRNA-146a (miR-146a). Endothelial exosomes are loaded with miRNA-146a and, following secretion, are taken up by surrounding cardiomyocytes where it inhibits metabolic activities via Erbb4, Nras, Notch1, and Irak1. Additionally, MiRNA-146a inhibits proliferation and promotes cell death in endothelial cells. Combined with inhibition of vascular endothelial growth factor (VEGF) by sFLT1 secretion by the placenta, this subsequently leads to angiogenic imbalance, further deteriorating cardiac function during pregnancy
Paper: Peripartum cardiomyopathy: Euro Observational Research Program. M. F. Hoes, et al. Neth Heart J. 2014 Sep;22(9):396-400. PMC4160455, F1
Pathway figure: Multiple mechanisms lead to the development of PPCM in mice
